HLA-DRB5: pathway-derived functional interactions
Reactome functional interaction network. Organism: Homo sapiens.

HLA-DRB5 acts on [catalysis, same complex, shared input] ZAP70.
HLA-DRB5 acts on [catalysis] GRAP2, LAT, LCP2, PLCG1, PRKCQ.
HLA-DRB5 acts on and is acted on by [catalysis, same complex, shared input] CD247, CD3D, CD3E, CD3G, CD4, HLA-DPA1, HLA-DQA1, HLA-DQA2, HLA-DRA, LCK, TRAC, TRAV19, TRAV29DV5, TRAV8-4, TRBC1, TRBV12-3, TRBV7-9.
HLA-DRB5 acts on and is acted on by [catalysis, shared input] HLA-DPB1, HLA-DQB1, HLA-DQB2, HLA-DRB1, HLA-DRB3, HLA-DRB4.
HLA-DRB5 is acted on by [catalysis, same complex, shared input] DNM2.
HLA-DRB5 is acted on by [catalysis] CD274, CSK, CTSD, CTSF, CTSL, CTSS, CTSV, LGMN, PAG1, PDCD1, PDCD1LG2, PTPN11, PTPN22, PTPN6.
HLA-DRB5 is functionally linked, without direction, to [catalysis, inhibition] PTPRC, PTPRJ.
HLA-DRB5 is functionally linked, without direction, to [same complex, shared input] AP1B1, AP1G1, AP1M1, AP1M2, AP1S1, AP1S2, AP1S3, AP2A1, AP2A2, AP2B1, AP2M1, AP2S1, ARF1, CANX, CD74, CLTA, CLTC, HLA-DMA, HLA-DMB, HLA-DOA, HLA-DOB, LAG3, SAR1B, SEC13, SEC23A, SEC24A, SEC24B, SEC24C, SEC24D, SEC31A, SH3GL2.
HLA-DRB5 is functionally linked, without direction, to [shared input] ACTR10, ACTR1A, ACTR1B, CAPZA1, CAPZA2, CAPZA3, CAPZB, CENPE, DCTN1, DCTN2, DCTN3, DCTN4, DCTN5, DCTN6, DYNC1H1, DYNC1I1, DYNC1I2, DYNC1LI1, DYNC1LI2, DYNLL1, DYNLL2, KIF11, KIF15, KIF18A, KIF22, KIF23, KIF26A, KIF2A, KIF2B, KIF2C, KIF3A, KIF3B, KIF3C, KIF4A, KIF4B, KIF5A, KIFAP3, KLC1, KLC2, OSBPL1A, RAB7A, RACGAP1, RILP, SPTBN2.
HLA-DRB5 is inhibited by (-) [inhibition] CD101.